Biosynthetic pathway for P
Biosynthetic Pathway of Pseudomonas aeruginosa 4-Hydroxy-2-Alkylquinolines. Florian Bredenbruch, et al. J Bacteriol. 2005 Jun;187(11):3630-3635. PMC1112037, F1

(A) Biosynthetic pathway for P. aeruginosa HAQs involving anthranilic acid and activated β-keto fatty acids as direct precursors. Using labeled precursor substrates, the possibility of an alternative pathway via the formation of kynurenic acid as an intermediate, as shown in panel B, was excluded.
